DKK3 (Homo sapiens): relations recorded in Comparative Toxicogenomics Database
Pathway Commons computed the links between genes from records about chemicals. Many just mean that two genes share a chemical or a treatment in the cited papers.

DKK3 has its expression controlled by INS [PMID 28628672]; NOG [PMID 27188386]; PPARA [PMID 19710929]; TRIM33.
DKK3 is affected by 17alpha-ethynylestradiol [PMID 18936297, 23129252]; 3-isobutyl-1-methyl-7H-xanthine [PMID 28628672]; 5-aza-2'-deoxycytidine [PMID 23300844]; Arsenic [PMID 25304211]; Arsenic Trioxide [PMID 20458559]; BKM120 [PMID 36139627]; Copper [PMID 24690739]; Delta(9)-tetrahydrocannabinol [PMID 29691375]; N(alpha)-methyl-L-tryptophan [PMID 31054353]; N-methyl-4-phenylpyridinium [PMID 24810058]; Resveratrol [PMID 23557933]; acrolein [PMID 32699268]; acrylamide [PMID 32763439]; aflatoxin B1 [PMID 30157460]; all-trans-retinoic acid [PMID 20488242, 23724009]; alpha-pinene [PMID 32699268]; aristolochic acid A [PMID 33212167]; avobenzone [PMID 31016361]; benzo[a]pyrene [PMID 17879257, 22228805, 27901495]; bis(2-ethylhexyl) phthalate [PMID 31163220]; bisphenol F [PMID 28628672]; casticin [PMID 27862857]; chloropicrin [PMID 26352163, 28476498]; cisplatin [PMID 21151649, 23300844]; copper(II) sulfate [PMID 19549813].
DKK3 is affected by crocidolite asbestos [PMID 29523930]; cyclosporin A [PMID 27989131]; dexamethasone [PMID 28628672]; disulfiram [PMID 24690739]; dorsomorphin [PMID 27188386]; doxorubicin [PMID 29803840]; folic acid [PMID 28752528]; fulvestrant [PMID 31601247]; indometacin [PMID 28628672]; lead(0) [PMID 28903495]; nickel atom [PMID 19130878, 24768652, 25583101]; ozone [PMID 32699268]; pentanal [PMID 26079696]; phenylmercury acetate [PMID 26272509, 27188386]; pirinixic acid [PMID 19710929]; progesterone [PMID 21273126]; propanal [PMID 26079696]; silicon dioxide [PMID 25895662]; silver molecular entity [PMID 29703973]; sodium arsenite [PMID 17879257]; sotorasib [PMID 36139627]; sporidesmin A [PMID 28193462]; sulforaphane [PMID 31838189]; sunitinib [PMID 31533062]; temozolomide [PMID 31758290].
DKK3 is affected by trametinib [PMID 36139627]; triclosan [PMID 30510588]; valproic acid [PMID 15901671, 17963808, 19101580, 23179753, 24383497, 24896083 and 6 more]; volatile organic compound [PMID 32699268].